Kinetic measurements of one enzymatic reaction
Homo sapiens: phosphomannomutase (EC 5.4.2.8), PMM2 (O15305). Source: Abnormal synthesis of mannose 1-phosphate derived carbohydrates in carbohydrate-deficient glycoprotein syndrome type I fibroblasts with phosphomannomutase deficiency (PMID 9451026).
  forward direction; tissue fibroblast

Reaction: D-Mannose 6-phosphate + D-Glucose 1,6-bisphosphate <-> D-Glucose 6-phosphate + D-Mannose 1,6-bisphosphate (SABIO-RK)